# dodecanoyl-CoA:malonyl-[acyl-carrier protein] C-acyltransferase
KEGG reaction R12735

[Equation]
Lauroyl-CoA + Malonyl-[acyl-carrier protein] <=> 3-Oxotetradecanoyl-[acp] + CoA + CO2

[Compounds]
- CoA (C00010, C21H36N7O16P3S)
- CO2 (C00011, CO2)
- Malonyl-[acyl-carrier protein] (C01209, C3H3O3SR)
- Lauroyl-CoA (C01832, C33H58N7O17P3S)
- 3-Oxotetradecanoyl-[acp] (C05759, C14H25O2SR)

[Substrate-product pairs]
- CoA / Lauroyl-CoA (RC00004)
- Malonyl-[acyl-carrier protein] / 3-Oxotetradecanoyl-[acp] (RC02888)

[Enzymes]
- mycobacterial beta-ketoacyl-[acyl carrier protein] synthase III (EC 2.3.1.301)

[Orthologs]
- mycobacterial beta-ketoacyl-[acyl-carrier protein] synthase III (mtfabH, K11608)
